Regulated operon: csbB
Species: Bacillus subtilis 168
Database: DBTBS 4.1

Genes
Genes Synonyms Direction Genome position Function COG ID
csbB yfhN + 930818..931807 COG0463M

Operon evidence: Genome analysis
Reference: Akbar S & Price CW (1996)
Comments: Northern blotting results in BSORF show a csbB, a csbB-yfhO, and a yfhO transcript. Perhaps due to a sequencing error, Akbar & Price suggest a slightly different terminator.

Promoters

Binding factor Regulation Location Absolute position Binding seq.(cis-element) Experimental evidence
SigB Promoter -43:+3 930710..930755 AAAAAACAGGTTTAAACGACTTTAAAAAAAGGAATAGCCTTACTGA Akbar S & Price CW (1996): RG
Huang X & Helmann JD (1998): PE RG
SigX Promoter -36:+6 930702..930743 ATTGTAACAAAAAACAGGTTTAAACGACTTTAAAAAAAGGAA Huang X & Helmann JD (1998): PE RG DB

Terminator

Terminator sequence Absolute position Position from stop codon Free energy [kcal/mol] Downstream of
ACCAAGCGCCATTGGCAGTGCTTTTTTTGCGTGTCT
     >>>>>   <<<<<<
931817..931830
10..23
-5.6
csbB
